MNXR179906: R_Glyceroltrilinoleate_synthesis_c

Reaction: (9Z,12Z,15Z)-octadecatrienoate (MNXM1108303) + glycerol (MNXM89612) = Glyceroltrilinoleate (MNXM525996) + 3 H2O (WATER)
Not balanced or not checked.

The same reaction in each source database:
- ModelSEED rxn31589 (R_Glyceroltrilinoleate_synthesis_c): Glycerol + Linolenate = 3 H2O + Glyceroltrilinoleate
